Organism: Brevibacterium sterolicum

Member: Cholesterol oxidase, gene choB, UniProt P22637, EC 1.1.3.6, 5.3.3.1
  cholesterol + O2 => cholest-5-en-3-one + H2O2 [RHEA:32183] PMID:9535702
  cholest-5-en-3-one => cholest-4-en-3-one [RHEA:32187] PMID:9535702
  Cofactors: FAD
  Location: Secreted
  Evidence for the pathway: curator inference (PMID:1879703)

Pathway: cholesterol degradation (steroid metabolism) in Brevibacterium sterolicum.
